lipoyl(octanoyl) transferase (Octanoyltransferase, lipB, UniProt P60720)

Organism: Escherichia coli K-12
EC: 2.3.1.181

Reactions catalysed
Octanoyl-[acyl-carrier protein]  + apoprotein => [acyl carrier protein] + Protein N6-(octanoyl)lysine
Lipoyl-ACP + apoprotein => Protein N6-(lipoyl)lysine + [ACP]
Octanoyl-[acyl-carrier protein]  + a [lipoyl-carrier protein]-L-lysine => Hydrogen Ion + a holo-[acyl-carrier protein] + Protein N6-(octanoyl)lysine
an acetyl-[acp] + a [lipoyl-carrier protein]-L-lysine => a [lipoyl-carrier protein] N6-octanoyl-L-lysine + Hydrogen Ion + a holo-[acyl-carrier protein]

Function
Involved in catalytic activity. Catalyzes the transfer of endogenously produced octanoic acid from octanoyl-acyl-carrier-protein onto the lipoyl domains of lipoate-dependent enzymes. Lipoyl-ACP can also act as a substrate although octanoyl-ACP is likely to be the physiological substrate.